# References for The Curt Protein (CurtP) Family (TC 8.A.155)

Raven, J.A. (2020). Determinants, and implications, of the shape and size of thylakoids and cristae. J Plant Physiol. 257: 153342. [Epub: Ahead of Print]